Pathway figure: M2 macrophage metabolism
Paper: Macrophage Metabolism As Therapeutic Target for Cancer, Atherosclerosis, and Obesity. Xenia Geeraerts, et al. Front Immunol. 2017;8:289. PMC5350105, F2
Text mining of the figure suggests these Homo sapiens genes: CHPT1, CD36, LIPA, TNNI3K, PAEP

Caption: M2 macrophage metabolism. M2 macrophages mainly produce ATP through an oxidative TCA cycle coupled to oxidative phosphorylation (OXPHOS). To fuel the TCA cycle, M2 macrophages rely on fatty acid oxidation (or β-oxidation) and glutamine metabolism. Furthermore, M2 macrophages show a lowered glycolysis and pentose phosphate pathway (PPP). Moreover, M2 macrophages convert l-arginine into urea and l-ornithine, which serves as precursor for l-proline production. All important metabolic reactions present in M1/M2 macrophages are shown in black, reactions shown in gray are absent or less pronounced. The metabolic pathways strongly upregulated by M1/M2 macrophage polarization are highlighted in orange. All metabolic enzymes are indicated in green. Dotted lines represent impaired metabolic reactions. Abbreviations: α-KG: α-ketoglutarate; ARG: arginase; CD: cluster of differentiation; CPT: carnitine palmitoyl transferase; ETC: electron transport chain; LAL: lysosomal acid lipase; PEP: phosphoenolpyruvate; PFK: phosphofructokinase; SLC: solute carrier.
